# PTP4A3
Type: protein
Organism: Homo sapiens
Identifier: O75365
Protein name: Protein tyrosine phosphatase type IVA 3

Curated causal relations that act on it:
- SRC (Proto-oncogene tyrosine-protein kinase Src) down-regulates the activity of PTP4A3 by phosphorylation at Tyr53 (VRVCEVTyDKTPLEK).
  Evidence (PMID 23691193; Homo sapiens): Our results show that Src kinase activity leads to the tyrosine phosphorylation of PRL-3, primarily on Y53. Collectively these results support a model in which Src causes phosphorylation of PRL-3 on Y53 to promote its pro-invasion functions, and suggest for the first time that the metastasis-associated tyrosine phosphatase PRL-3 may itself be regulated by post-translational modification.